Degradation/Utilization/Assimilation-Other

ModelSEED biochemistry holds 171 reactions in this class.

Broader classes: Degradation/Utilization/Assimilation

Narrower classes: Acrylonitrile Degradation; Carbon Disulfide Degradation; Nicotine Degradation; Thiocyanate Degradation

Pathways whose reactions all fall in this class (33):
- α-tocopherol degradation (4 reactions)
- 4-aminobutanoate degradation I (2 reactions)
- 4-aminobutanoate degradation II (2 reactions)
- acrylonitrile degradation I (2 reactions)
- acrylonitrile degradation II (1 reactions)
- adamantanone degradation (8 reactions)
- alkylnitronates degradation (4 reactions)
- arsenate reduction (respiratory) (1 reactions)
- arsonoacetate degradation (2 reactions)
- bupropion degradation (8 reactions)
- carbon disulfide oxidation I (anaerobic) (2 reactions)
- carbon disulfide oxidation II (aerobic) (3 reactions)
- carbon disulfide oxidation III (metazoa) (5 reactions)
- cyanide degradation (1 reactions)
- cyanide detoxification I (3 reactions)
- glutathione-mediated detoxification I (9 reactions)
- glyoxylate assimilation (15 reactions)
- mercaptosuccinate degradation (2 reactions)
- N-methylpyrrolidone degradation (4 reactions)
- nicotine degradation I (pyridine pathway) (20 reactions)
- nicotine degradation II (pyrrolidine pathway) (12 reactions)
- nicotine degradation III (VPP pathway) (11 reactions)
- nicotine degradation IV (22 reactions)
- nicotine degradation V (24 reactions)
- nitroethane degradation (1 reactions)
- nitroglycerin degradation (9 reactions)
- nylon-6 oligomer degradation (7 reactions)
- octane oxidation (7 reactions)
- superpathway of 4-aminobutanoate degradation (3 reactions)
- superpathway of acrylonitrile degradation (3 reactions)
- thiocyanate degradation I (1 reactions)
- thiocyanate degradation II (2 reactions)
- vitamin K degradation (11 reactions)